Organism: Homo sapiens
Source: scConnect, family

Members (5):
- CDK14, CDK15, CDK16, CDK17, CDK18

Category: TAIRE subfamily